PRKDC
Organism: Homo sapiens

Complexes listed under this subunit:
DNA-PK: XRCC6, PRKDC [SPIKE]
PRKDC x2 [PDB; PDB:5luq, PDB:8ez9]
DNTT, XRCC6, XRCC5, PRKDC [KEGG-MEDICUS]
XRCC6, XRCC5, PRKDC, POLL [KEGG-MEDICUS]
XRCC6, XRCC5, PRKDC, POLM [KEGG-MEDICUS]
XRCC6, XRCC5, PRKDC, TERF2IP [PDB; PDB:8rd4]
XRCC6, XRCC5, PRKDC, PAXX, POLL [PDB; PDB:9g9l]
XRCC5, PRKDC [PDB, hu.MAP, hu.MAP2; PDB:6zh6, PDB:7sud]
XRCC6, XRCC5, PRKDC, DCLRE1C [KEGG-MEDICUS, PDB; PDB:7sgl]
DNA-PKcs-PIDDosome: PIDD1, CASP2, PRKDC [Compleat; PMID 19203584]
XRCC6 x2, XRCC5 x2, LIG4 x2, PRKDC x2, XRCC4 x4, PAXX x2 [PDB; PDB:8bh3]
Dysbindin 1-A-DNA-PK-complex: XRCC6, XRCC5, PRKDC, DTNBP1 [CORUM; PMID 19142223]
MGC1-DNA-PKcs-Ku complex: XRCC6, XRCC5, PRKDC, MDC1 [CORUM, Compleat; PMID 15377652]
DNA ligase IV-Xrcc4-DNA-protein kinase complex: LIG4, PRKDC, XRCC4 [Compleat; PMID 15194694]
Vigilin-DNA-PK-Ku antigen complex: XRCC6, XRCC5, PRKDC, HDLBP [CORUM, Compleat; PMID 15723802]
Artemis-DNA-PK complex: PRKDC, DCLRE1C [CORUM, Compleat, PDB; PMID 11955432, 16857680; PDB:7tyr]
NCOA6-DNA-PK-Ku-PARP1 complex: PARP1, XRCC6, XRCC5, PRKDC, NCOA6 [CORUM, Compleat; PMID 12519782]
XRCC6 x2, XRCC5 x2, LIG4 x2, PRKDC x2, XRCC4 x4, PAXX x2, NHEJ1 x2 [PDB; PDB:8bhv, PDB:8bhy, PDB:8ezb, PDB:8eza]
DHX9-ADAR-vigilin-DNA-PK-Ku antigen complex: XRCC6, XRCC5, ADAR, PRKDC, HDLBP, DHX9 [CORUM, Compleat; PMID 15723802]
DNA-PK-Ku-eIF2-NF90-NF45 complex: EIF2S1, XRCC6, XRCC5, EIF2S2, EIF2S3, PRKDC, ILF2, ILF3 [CORUM, Compleat; PMID 9442054]
DNA-dependent protein kinase-DNA ligase 4 complex: XRCC6, XRCC5, LIG4, PRKDC, XRCC4, ATP23 [Compleat; PMID 15194694, 10219089]
HEXIM1-DNA-PK-paraspeckle components-ribonucleoprotein complex: HEXIM1, XRCC6, XRCC5, SFPQ, MATR3, PRKDC, NONO, PSPC1, RBM14 [CORUM; PMID 28712728]
nonhomologous end joining complex: XRCC6 x2, XRCC5 x2, LIG4 x2, PRKDC x2, XRCC4 x4, NHEJ1 x2 [Compleat, PDB; PDB:7lt3, PDB:8bot, PDB:7nfc, PDB:7nfe]
DNA-PK: XRCC6 x2, XRCC5 x2, PRKDC x2 [CORUM, Compleat, KEGG-MEDICUS, PDB, SIGNOR; PMID 9442054, 1465419, 8486698, 16713581, 8422676; PDB:7z87, PDB:7k0y, PDB:7z88, PDB:7k1k, PDB:7su3, PDB:6zhe, PDB:7k1j, PDB:7k1n]